UDP-3-N-[(3R)-3-hydroxyhexanoyl]-alpha-3-amino-3-deoxy-D-glucosamine (cpd46156) in ModelSEED biochemistry

formula C31H55N4O17P2, charge -1, mass 817.74; SMILES CCCCCCCCCCCCC[C@@H](O)CC(=O)N[C@@H]1[C@@H]([NH3+])[C@@H](OP(=O)([O-])OP(=O)([O-])OC[C@H]2O[C@@H](n3ccc(=O)[nH]c3=O)[C@H](O)[C@@H]2O)O[C@H](CO)[C@H]1O; InChIKey NVWORSAOHGMAKJ-MPLCHSTDSA-M

MetaCyc CPD2B4Q-12

Formed in:
- H2O + UDP-2-acetamido-2,3-dideoxy-3-{[(3R)-3-hydroxyhexadecanoyl]amino}-alpha-D-glucopyranose <=> Acetate + UDP-3-N-[(3R)-3-hydroxyhexanoyl]-alpha-3-amino-3-deoxy-D-glucosamine (rxn60154)
Consumed in:
- D-3-Hydroxydodecanoyl-[acp] + UDP-3-N-[(3R)-3-hydroxyhexanoyl]-alpha-3-amino-3-deoxy-D-glucosamine <=> ACP + UDP-2-N-[(3R)-3-hydroxydodecanoyl]-3-N-[(3R)-3-hydroxyhexanoyl]-alpha-3-amino-3-deoxy-D-glucosamine (rxn57686)